(Gal)2 (Glc)1 (GlcNAc)1 (Neu5Ac)1 (Neu5Gc)1 (Cer)1
KEGG glycan G04704

[Properties]
Mass: 1288.1 (Cer)
Composition: (Gal)2 (Glc)1 (GlcNAc)1 (Neu5Ac)1 (Neu5Gc)1 (Cer)1

[Cross-references]
CCSD
GlyTouCan: G84808RB
JCGGDB: JCGG-STR029811
